A KEGG ortholog group

## Pathways
- Biofilm formation - Vibrio cholerae (map05111)

## Functional classification
- KEGG Orthology (KO) > Brite Hierarchies > Protein families: signaling and cellular processes > Secretion system
- Secretion system > Type II secretion system > MSHA pilus biogenesis protein

Name of this ortholog: MSHA biogenesis protein MshE
KEGG ortholog K12276
Symbol: mshE

## Cross-references
- COG: COG2804

## References
- Hase CC et al. Genetic characterization of mannose-sensitive hemagglutinin (MSHA)-negative mutants of Vibrio cholerae derived by Tn5 mutagenesis. Gene 150:17-25 (1994) PMID:7959047
